(1'S,5'S)-averufin biosynthesis (MetaCyc pathway; reactions matched in BKMS-react)

- noranthrone synthase (EC 2.3.1.221): 7 malonyl-CoA + hexanoyl-[acyl-carrier protein] = 7 CoA + norsolorinic acid anthrone + [acyl-carrier protein] + 7 CO2 + 2 H2O
   note: natural substrates, generic, protein
   ids: MetaCyc RXN-9479; BRENDA BR50415
- norsolorinic acid ketoreductase (EC 1.1.1.349); norsolorinate ketoreductase (EC 1.1.1.B25): (1'S)-averantin + NADP+ = norsolorinic acid + NADPH + H+
   note: natural substrates
   ids: MetaCyc RXN-9480; BRENDA BR50499
- averantin hydroxylase (EC 1.14.14.116): (1'S)-averantin + reduced [NADPH-hemoprotein reductase] + dioxygen = (1'S,5'S)-hydroxyaverantin + oxidized [NADPH-hemoprotein reductase] + H2O
   note: natural substrates, generic, protein
   ids: MetaCyc RXN-9481
- averantin hydroxylase (EC 1.14.14.116): (1'S)-averantin + reduced [NADPH-hemoprotein reductase] + dioxygen = (1'S,5'R)-hydroxyaverantin + oxidized [NADPH-hemoprotein reductase] + H2O
   note: natural substrates, generic, protein
   ids: MetaCyc RXN-9482
- noranthrone monooxygenase (EC 1.13.12.20): norsolorinic acid anthrone + O2 = norsolorinic acid + H2O
   note: natural substrates
   ids: MetaCyc RXN-11624; BRENDA BR50371
- 5'-hydroxyaverantin dehydrogenase (EC 1.1.1.352): (1'S,5'S)-hydroxyaverantin + NAD+ = 5'-oxoaverantin + NADH + H+
   note: natural substrates
   ids: MetaCyc RXN-9483; BRENDA BR50502
- 5'-hydroxyaverantin dehydrogenase (EC 1.1.1.352): (1'S,5'R)-hydroxyaverantin + NAD+ = 5'-oxoaverantin + NADH + H+
   note: natural substrates
   ids: MetaCyc RXN-9484; BRENDA BR50503
- 5'-oxoaverantin cyclase (EC 4.2.1.142): 5'-oxoaverantin = (1'S,5'S)-averufin + H2O
   note: natural substrates
   ids: MetaCyc RXN-9485; BRENDA BR50550
Gene names in square brackets are Swiss-Prot proteins with that EC number.